FBXO9: pathway-derived functional interactions
Reactome functional interaction network. Organism: Homo sapiens.

FBXO9 acts on [catalysis, same complex, shared input] UBE2A.
FBXO9 acts on and is acted on by [catalysis, same complex, shared input] CCDC22, COMMD1, CUL1, DCUN1D3, RBX1, RPS27A, SKP1, UBA52, UBB, UBC.
FBXO9 acts on and is acted on by [catalysis, shared input] BTRC, CCNF, DTX3L, FBXL12, FBXL13, FBXL14, FBXL15, FBXL16, FBXL18, FBXL19, FBXL20, FBXL21P, FBXL22, FBXL3, FBXL4, FBXL5, FBXL7, FBXL8, FBXO10, FBXO11, FBXO15, FBXO17, FBXO2, FBXO21, FBXO22, FBXO27, FBXO30, FBXO31, FBXO32, FBXO4, FBXO40, FBXO41, FBXO44, FBXO6, FBXO7, FBXW10, FBXW11, FBXW12, FBXW2, FBXW4, FBXW5, FBXW7, FBXW8, FBXW9, HECTD2, HERC5, HERC6, HUWE1, LMO7, LONRF1, MIB2, MYLIP, NEDD4L, RBBP6, RBCK1, RLIM, RNF114, RNF115, RNF144B, RNF19A, RNF19B, RNF213, RNF217, SIAH1, SIAH2, SKP2, SMURF2, SPSB1, TRIM21, TRIM36, TRIM69, TRIP12, UBR2, UNKL, WSB1, ZNRF1, ZNRF2.
FBXO9 is acted on by [catalysis, inhibition, same complex, shared input] DCUN1D1, NEDD8, UBE2M.
FBXO9 is acted on by [catalysis] COPS2, COPS3, COPS4, COPS5, COPS6, COPS7A, COPS7B, COPS8, GPS1.
FBXO9 is functionally linked, without direction, to [same complex, shared input] CAND1.